(4R)-hydroxyeicosasphinganine (cpd40197) in ModelSEED biochemistry

formula C20H44NO3, charge 1; SMILES CCCCCCCCCCCCCCCC[C@@H](O)[C@@H](O)[C@@H]([NH3+])CO; InChIKey UQAUXYMLKGFKBX-ZCNNSNEGSA-O

Synonyms: 4R-hydroxyeicosasphinganine; 4R-hydroxyicosasphinganine; 4R-hydroxysphinganine (C20); C20 phytosphingosinium; C20 phytosphingosinium cation; C20 phytosphingosine; D-ribo-4-hydroxysphinganine (C20); phytoeicosasphingosine

MetaCyc CPD-22075; ChEBI 64885

Formed in:
- H2O + 4-hydroxyeicosasphinganine 1-phosphate => Phosphate + (4R)-hydroxyeicosasphinganine (rxn50183)
- O2 + 2 H+ + 1,3-eicosanediol, 2-amino- + 2 Fe(II)-[cytochrome b5] <=> H2O + (4R)-hydroxyeicosasphinganine + 2 Fe(III)-[cytochrome b5] (rxn50225)
- O2 + 2 H+ + 1,3-eicosanediol, 2-amino- + 2 FERROCYTOCHROME-B5 <=> H2O + 2 FERRICYTOCHROME-B5 + (4R)-hydroxyeicosasphinganine (rxn59742)
Consumed in:
- cerotoyl-CoA + (4R)-hydroxyeicosasphinganine <=> CoA + H+ + N-hexacosanoyl-eicosan-(4R)-hydroxysphinganine (rxn50226)
- C26-CoA + (4R)-hydroxyeicosasphinganine <=> CoA + H+ + N-acyl-4-hydroxyeicosasphinganine (rxn51103)